Organism: Mus musculus
Source: CellChatDB v2

Ligand -> receptor pairs (+ joins subunits):
- Bag6 -> Ncr3-ps (secreted signaling; PMID 30021652)

Ligand-side genes: Bag6 (Large proline-rich protein BAG6)
Receptor genes: Ncr3-ps

Signalling family: BAG signalling